Candidate Homo sapiens genes, from OCR of the figure and alias matching: ATR, DDB2, ATRIP, XPC, ATM, XPA

Caption: Only the predominant pathways involved in post-UVR regulation of ATR and ATM recruitment during G1 and S phase of cell cycle are considered. G1 phase cells possess UVR-induced lesions which primarily recruit core components of NER pathway. Formation of the NER complex in turn facilitates the recruitment of ATR and ATM to initiate repair and in parallel the downstream events leading to G1 checkpoint. In S phase cells, replication fork encounters the UVR-induced lesions which result in the formation of ssDNA breaks and recruitment of ATR to processed single strand ends. Replication fork collapse results in DSBs where ATM is recruited. Both of these SSBs and DSBs lead to the initiation of S phase replication checkpoint and are repaired by HR pathway.
Paper: ATR- and ATM-Mediated DNA Damage Response Is Dependent on Excision Repair Assembly during G1 but Not in S Phase of Cell Cycle. Alo Ray, et al. PLoS One. 2016;11(7):e0159344. PMC4956099, F8
Pathway figure: ATR- and ATM-Mediated DNA Damage Response Is Dependent on Excision Repair Assembly during G1 but Not in S Phase of Cell Cycle
